Pathway: 7,8-dihydroneopterin triphosphate biosynthesis
Organism: Neisseria meningitidis serogroup B (strain ATCC BAA-335 / MC58)

Class: Cofactor biosynthesis

Sub-pathway: 7,8-dihydroneopterin triphosphate from GTP
Step 1 of 1: GTP cyclohydrolase FolE2, gene folE2 (NMB0803), UniProt Q9K023, EC 3.5.4.16
  GTP + H2O = 7,8-dihydroneopterin 3'-triphosphate + formate + H(+) [RHEA:17473]
  Function: Converts GTP to 7,8-dihydroneopterin triphosphate.
  Evidence for the pathway: by sequence model
